Compound: trans-2-[(Dimethylamino)methylimino]-5-[2-(5-nitro-2- furyl)-vinyl]-1,3,4-oxadiazole
KEGG compound C19232
Also called: N,N-dimethyl-N'-(5-(2-(5-nitro-2-furyl)vinyl)-1,3,4-oxadiazol-2-yl)-Formamidine

[Properties]
  Formula: C11H11N5O4
  Exact mass: 277.0811
  Mol weight: 277.2361

[Cross-references]
  CAS: 25962-77-0
  PubChem: 124489904
  ChEBI: 82322
